stat5a (ZFIN:ZDB-GENE-030820-2)
GO-CAM causal activity model. Organism: Danio rerio.

Annotated activities:
- stat5a has DNA binding [PMID 29246863]
- stat5a has DNA-binding transcription factor activity [PMID 29246863]
- stat5a acts causally upstream of or within erythrocyte differentiation [PMID 17579187]
- stat5a acts causally upstream of or within lymphocyte differentiation [PMID 16459186]
- stat5a acts causally upstream of or within developmental growth [PMID 29246863]
- stat5a acts causally upstream of or within positive regulation of transcription by RNA polymerase II [PMID 16459186]
- stat5a acts causally upstream of or within cell surface receptor signaling pathway via JAK-STAT [PMID 19772888]
- stat5a acts causally upstream of or within erythrocyte development [PMID 16459186]
- stat5a acts causally upstream of or within positive regulation of myeloid cell differentiation [PMID 16459186]